Possible Homo sapiens genes, matched automatically to the figure's text: RIPK1, FADD, TGFB1, TGFBR1, TRAF6, SMAD2, SMAD3, CASP1
Possible Mus musculus genes, matched automatically to the figure's text: Ripk1, Fadd, Tgfb1, Tgfbr1, Traf6, Smad2, Tgfbr2, Smad3, Casp1

Caption: TGFBR1 gene silencing leads to a reduction in myocardial collagen synthesis through the Smad2/3 signaling pathway and inhibits myocardial hypertrophy in HFpEF mice through the p38/MAPK–JNK1/2 signaling pathway. Furthermore, TGFBR1 gene silencing impedes myocardial remodeling in HFpEF mice by curbing TAK1-mediated PANoptosis, predominantly because TGFBR1 gene silencing hinders the segregation of RIPK1 from TAK1 and reduces TRAF6 expression
Paper: TGFBR1 gene silencing attenuates cardiomyopathy in the HFpEF mouse model. Xuanyang Shen, et al. PLoS One. 2025;20(8). PMC12396675, F10
Pathway figure: Mechanisms underlying the effects of TGFBR1 gene silencing on the heart of HFpEF mice are as follows
